TCA cycle IV (2-oxoglutarate decarboxylase)

Organisms with evidence: Bacillus subtilis, Picosynechococcus sp. PCC 7002, Cupriavidus necator, Mycobacterium tuberculosis H37Rv, Paenarthrobacter nicotinovorans, Escherichia coli str. K-12 substr. MG1655, Saccharomyces cerevisiae, Arabidopsis thaliana, Helicobacter pylori 26695, Ascaris suum, Homo sapiens, Methylorubrum extorquens AM1, Medicago sativa, Sus scrofa, Mytilus trossulus, Triticum aestivum, Daucus carota, Acetobacter aceti, Haloarcula marismortui, Aspergillus terreus, Salmonella enterica subsp. enterica serovar Typhimurium, Azotobacter vinelandii, Helicobacter pylori SS1, Chlorobium limicola
Source: MetaCyc
The source copy stores no step order; order and directions below are inferred from shared metabolites.

Identifier: P105-PWY
Synonyms: citric acid cycle; tricarboxylic acid cycle; Szent-Gyorgyi-Krebs cycle; Krebs cycle
Pathway class: TCA cycle
Expected taxonomic range: Cyanobacteriota; Euglenida; Pseudomonadota; Actinobacteria
Key reactions: 2-oxoglutarate decarboxylase; succinate semialdehyde dehydrogenase (NADP+)

Reaction steps:
1. 2-oxoglutarate + H+ => succinate semialdehyde + CO2 (EC 4.1.1.71; RXN-7774)
   enzyme: 2-oxoglutarate decarboxylase [Bacillus subtilis], encoded by menD (BSU30820); cofactors: thiamine diphosphate
   enzyme: 2-oxoglutarate decarboxylase [Synechococcus sp. PCC 7002], encoded by SYNPCC7002_A2770 (B1XMM5); cofactors: thiamine diphosphate
   enzyme: 2-oxoglutarate decarboxylase, gene not recorded (protein 2-oxoglutarate decarboxylase monomer); cofactors: thiamine diphosphate, Mg2+
2. succinate semialdehyde + NADP+ + H2O => succinate + NADPH + 2 H+ (EC 1.2.1.79; SUCCSEMIALDDEHYDROG-RXN)
   enzyme: succinate semialdehyde dehydrogenase [Cupriavidus necator], encoded by gabD (Q9RBF6)
   enzyme: succinate-semialdehyde dehydrogenase [Synechococcus sp. PCC 7002], encoded by SYNPCC7002_A2771 (B1XMM6)
   enzyme: succinate-semialdehyde dehydrogenase [Mycobacterium tuberculosis], encoded by gabD1 (Rv0234c); activated by Mg2+ (allosteric)
   enzyme: succinate-semialdehyde dehydrogenase (NADP+) [Arthrobacter nicotinovorans], encoded by sad (ORF39)
   enzyme: succinate semialdehyde dehydrogenase (NADP+) [Escherichia coli], encoded by gabD (b2661); inhibited by 3-methylbenzaldehyde (competitive); located in cytosol
3. an electron-transfer quinone [out] + succinate <=> an electron-transfer quinol [out] + fumarate (EC 1.3.5.1; RXN-14971)
   enzyme: succinate dehydrogenase (quinone) [Saccharomyces cerevisiae], encoded by SDH4 (YDR178W) + SDH3 (YKL141W) + SDH1 (YKL148C) + SDH2 (YLL041C)
   enzyme: succinate dehydrogenase [Mycobacterium tuberculosis], encoded by sdhA (O53370); located in membrane
   enzyme: succinate dehydrogenase [Arabidopsis thaliana], encoded by SDH1 (At5g66760) + SDH2 (At5g40650) + SDH3-1 (At5g09600) + SDH4 (At2g46505) + SDH5 (At1g47420) + SDH6 (At1g08480) + SDH7-2 (At3g47833) + SDH8 (At2g46390); activated by ATP, an ubiquinol; inhibited by oxaloacetate, thenoyl trifluoro acetone
4. fumarate + H2O <=> (S)-malate (EC 4.2.1.2; FUMHYDR-RXN)
   enzyme: fumarase [Helicobacter pylori], encoded by fumC (HP_1325)
   enzyme: fumarase B [Escherichia coli], encoded by fumB (b4122); inhibited by superoxide
   enzyme: fumarase [Escherichia coli], encoded by fumD (b1675), fumE (b2929); located in cytosol
   enzyme: fumarase, gene not recorded
   enzyme: fumarase [Arabidopsis thaliana], encoded by FUM2 (At5g50950); located in cytosol
   enzyme: fumarase [Ascaris suum], encoded by AY296131 (Q7Z1D9); inhibited by NAD+ (competitive), meso-tartrate (competitive), ATP (competitive)
   enzyme: fumarate hydratase [Homo sapiens], encoded by FH (P07954)
   enzyme: fumarase C [Escherichia coli], encoded by fumC (b1611); inhibited by citrate (competitive), tungstate (competitive); located in cytosol
   enzyme: fumarate hydratase, gene not recorded
   enzyme: fumarase A [Escherichia coli], encoded by fumA (b1612); cofactors: a [4Fe-4S] iron-sulfur cluster; inhibited by superoxide, 2-hydroxy-3-nitropropionate, Ag+, Cd2+, Zn2+, Hg2+
   enzyme: fumarase [Mycobacterium tuberculosis], encoded by fumC (Rv1098c)
5. (S)-malate + NAD+ <=> oxaloacetate + NADH + H+ (EC 1.1.1.37; MALATE-DEH-RXN)
   enzyme: malate dehydrogenase [Arabidopsis thaliana], encoded by AT5G09660 (At5g09660), AT1G53240 (At1g53240), AT2G22780 (At2g22780)
   enzyme: malate dehydrogenase (NAD-linked) [Methylobacterium extorquens], encoded by mdh (MexAM1_META1p1537)
   enzyme: malate dehydrogenase (NAD) [Arabidopsis thaliana], encoded by At3G47520 (At3g47520); located in chloroplast
   enzyme: malate dehydrogenase (NAD) [Medicago sativa], encoded by cMDH (O48905); located in cytosol
   enzyme: malate dehydrogenase [Sus scrofa], encoded by MDH1 (P11708)
   enzyme: malate dehydrogenase [Mytilus trossulus], encoded by cmdh (Q3S893)
   enzyme: malate dehydrogenase [Mycobacterium tuberculosis], encoded by mdh (Rv1240)
   enzyme: malate dehydrogenase [Homo sapiens], encoded by MDH1 (P40925)
   enzyme: malate dehydrogenase (NAD), gene not recorded
   enzyme: malate dehydrogenase [Triticum aestivum], encoded by cyMDH (A3KLL4); located in cytosol
   enzyme: malate dehydrogenase [Escherichia coli], encoded by mdh (b3236); located in membrane, cytosol
   enzyme: malate dehydrogenase, gene not recorded
   enzyme: malate dehydrogenase [Homo sapiens], encoded by MDH2 (P40926); located in mitochondrial lumen
6. acetyl-CoA + H2O + oxaloacetate => citrate + coenzyme A + H+ (EC 2.3.3.3, 2.3.3.16, 2.3.3.1; CITSYN-RXN)
   enzyme: citrate synthase [Escherichia coli], encoded by gltA (b0720); activated by acetyl-CoA (allosteric), K+, ADP-D-ribose; inhibited by 2-oxoglutarate (allosteric), adenosine 3'-monophosphate (competitive), carboxymethyl-CoA, NADH (allosteric), propanoyl-CoA; located in cytosol
   enzyme: citrate synthase, gene not recorded
   enzyme: citrate synthase [Mycobacterium tuberculosis], encoded by gltA2 (Rv0896)
   enzyme: citrate synthase [Daucus carota], encoded by CS (O80433); located in mitochondrion
   enzyme: citrate synthase [Acetobacter aceti], encoded by aarA (P20901)
   enzyme: citrate synthase [Saccharomyces cerevisiae], encoded by CIT3 (YPR001W)
   enzyme: citrate synthase [Helicobacter pylori], encoded by gltA (HP_0026)
   enzyme: citrate synthase [Escherichia coli], encoded by prpC (b0333); located in cytosol
   enzyme: citrate synthase [Haloarcula marismortui], encoded by citZ (Q5UZI9)
   enzyme: citrate synthase [Homo sapiens], encoded by CS (O75390)
   enzyme: citrate synthase [Arabidopsis thaliana], encoded by CSY4 (At2g44350); located in mitochondrion
7. citrate <=> cis-aconitate + H2O (EC 4.2.1.3; ACONITATEDEHYDR-RXN)
   enzyme: citrate dehydratase [Homo sapiens], encoded by ACO2 (Q99798); located in mitochondrial lumen
   enzyme: aconitase [Aspergillus terreus], encoded by Aco (O74699); located in mitochondrial lumen
   enzyme: aconitate hydratase [Salmonella enterica], encoded by acnB (STM0158), acnA (STM1712)
   enzyme: citrate hydro-lyase [Escherichia coli], encoded by acnB (b0118); cofactors: a [4Fe-4S] iron-sulfur cluster; located in cytosol
   enzyme: citrate hydro-lyase (cis-aconitate-forming), gene not recorded (protein aconitase)
   enzyme: Cytoplasmic aconitate hydratase [Homo sapiens], encoded by ACO1 (P21399); located in cytosol
   enzyme: aconitase [Arabidopsis thaliana], encoded by ACO1 (At4g35830)
   enzyme: citrate hydro-lyase (cis-aconitate-forming) [Mycobacterium tuberculosis], encoded by acn (Rv1475c)
   enzyme: aconitate hydratase [Saccharomyces cerevisiae], encoded by ACO1 (YLR304C)
   enzyme: citrate hydro-lyase (cis-aconitate-forming) [Escherichia coli], encoded by acnA (b1276); cofactors: a [4Fe-4S] iron-sulfur cluster; located in cytosol
8. cis-aconitate + H2O <=> D-threo-isocitrate (EC 4.2.1.3; ACONITATEHYDR-RXN)
   enzyme: D-threo-isocitrate hydro-lyase (cis-aconitate-forming) [Mycobacterium tuberculosis], encoded by acn (Rv1475c)
   enzyme: D-threo-isocitrate hydro-lyase (cis-aconitate-forming) [Escherichia coli], encoded by acnA (b1276); cofactors: a [4Fe-4S] iron-sulfur cluster; located in cytosol
   enzyme: aconitate hydratase [Saccharomyces cerevisiae], encoded by ACO1 (YLR304C)
   enzyme: D-threo-isocitrate hydro-lyase [Escherichia coli], encoded by acnB (b0118); cofactors: a [4Fe-4S] iron-sulfur cluster; located in cytosol
   enzyme: aconitase [Arabidopsis thaliana], encoded by ACO1 (At4g35830)
   enzyme: aconitate hydratase [Homo sapiens], encoded by ACO1 (P21399); located in cytosol
   enzyme: D-threo-isocitrate hydro-lyase (cis-aconitate-forming), gene not recorded (protein aconitase)
   enzyme: aconitate hydratase [Homo sapiens], encoded by ACO2 (Q99798); located in mitochondrial lumen
9. D-threo-isocitrate + NADP+ <=> 2-oxoglutarate + CO2 + NADPH (EC 1.1.1.42; ISOCITDEH-RXN)
   enzyme: NADP+-dependent isocitrate dehydrogenase [Arabidopsis thaliana], encoded by cICDH (At1g65930)
   enzyme: isocitrate dehydrogenase [Homo sapiens], encoded by IDH2 (P48735), IDH1 (O75874)
   enzyme: isocitrate dehydrogenase [Azotobacter vinelandii], encoded by icd (P16100)
   enzyme: isocitrate dehydrogenase [Haloarcula marismortui], encoded by icd (Q5UXA4)
   enzyme: isocitrate dehydrogenase [Helicobacter pylori], encoded by icd (B2ZP83)
   enzyme: isocitrate dehydrogenase [Escherichia coli], encoded by icd (b1136); cofactors: Mn2+; inhibited by 3-oxalomalate (competitive), oxaloacetate (competitive), glyoxylate (competitive), phenylglyoxal, phosphoenolpyruvate (allosteric); located in cytosol
   enzyme: NADP-dependent isocitrate dehydrogenase [Saccharomyces cerevisiae], encoded by IDP2 (YLR174W); inhibited by 2-oxoglutarate (competitive)
   enzyme: isocitrate dehydrogenase [Mycobacterium tuberculosis], encoded by icd1 (Rv3339c); cofactors: Zn2+, Mg2+
   enzyme: isocitrate dehydrogenase [Chlorobium limicola], encoded by idh (Q8L0X8); cofactors: NADPH; inhibited by oxaloacetate (competitive)

Genes (55): menD, SYNPCC7002_A2770, gabD, SYNPCC7002_A2771, gabD1, sad, SDH4, SDH3, SDH1, SDH2, sdhA, SDH3-1, SDH5, SDH6, SDH7-2, SDH8, fumC, fumB, fumD, FUM2, AY296131, FH, fumE, fumA, AT5G09660, mdh, At3G47520, cMDH, MDH1, cmdh, AT1G53240, cyMDH, AT2G22780, MDH2, gltA, gltA2, CS, aarA, CIT3, prpC, citZ, CSY4, ACO2, Aco, acnB, ACO1, acn, acnA, cICDH, IDH2, icd, IDH1, IDP2, icd1, idh
